TRAJ42
Organism: Homo sapiens
Identifier: A0A075B6Y9
Protein name: T cell receptor alpha joining 42

Regulation collected from pathway and interaction resources:
1. FOXP3 (Forkhead box protein P3) regulates transcription of TRAJ42 [HTRIdb; PMID 20554955]

Intercellular roles and location: plasma membrane, receptor